Amorolfine hydrochloride (JAN)
KEGG drug D01720
Also called: Pekiron (TN)

Properties:
Formula: C21H35NO. HCl
Exact mass: 353.2485
Mol weight: 353.97

Efficacy:
Antifungal, Ergosterol biosynthesis inhibitor

Targets:
squalene epoxidase

Pathways of the targets:
Steroid biosynthesis (ko00100)

Classification:
Anatomical Therapeutic Chemical (ATC) classification > D DERMATOLOGICALS > D01 ANTIFUNGALS FOR DERMATOLOGICAL USE > D01A ANTIFUNGALS FOR TOPICAL USE > D01AE Other antifungals for topical use > D01AE16 Amorolfine
Therapeutic category of drugs in Japan > 2  Agents affecting individual organs > 26  Epidermides > 265  Antiparasitic dermatosis agents > 2659  Others
Classification of Japanese OTC drugs > Agents for integumentary system > 58 Ringworm drugs
Risk category of Japanese OTC drugs > Designated second-class OTC drugs > Inorganic and organic chemicals > Amorolfine
Risk category of Japanese OTC drugs > Second-class OTC drugs > Inorganic and organic chemicals > Amorolfine
Antimicrobials > Antifungals > Ergosterol biosynthesis inhibitor > Other ergosterol biosynthesis inhibitor
Rx-to-OTC switch list in Japan [br08314.html]

Comment:
Morpholine derivative
Therapeutic category: 2659
ATC code: D01AE16
Chemical structure group: DG00376
Product (DG00376): D01720<JP>

Cross-references:
CAS: 78613-38-4
PubChem: 7848783
LigandBox: D01720
NIKKAJI: J578.630D
